TRAIL/TRAILR2 interaction leading to apoptosis
Organism: Homo sapiens
Type: Gene Ontology causal activity model

Activities:
1. cytokine activity, enabled by TNFSF10 [direct assay: PMID 21146232]
   input: TNFRSF10B [PMID 10549288]
   occurs in: extracellular region [PMID 21146232]
   part of: TRAIL-activated apoptotic signaling pathway [PMID 9485194]
   directly positively regulates (+) step 2 (TNFRSF10B signaling receptor activity) [direct assay: PMID 21146232]
2. signaling receptor activity, enabled by TNFRSF10B [author statement without traceable support: PMID 10549288]
   input: TRADD [PMID 9430228]
   occurs in: plasma membrane [PMID 17462628]
   part of: TRAIL-activated apoptotic signaling pathway [PMID 10862756]
   directly positively regulates (+) step 3 (TRADD protein-macromolecule adaptor activity) [author statement without traceable support: PMID 19090789]
3. protein-macromolecule adaptor activity, enabled by TRADD [direct assay: PMID 7758105]
   input: FADD [PMID 8565075]
   occurs in: cytoplasm [PMID 11684708]
   part of: TRAIL-activated apoptotic signaling pathway [PMID 9430228]
   directly positively regulates (+) step 4 (FADD protein-macromolecule adaptor activity) [direct assay: PMID 7758105]
4. protein-macromolecule adaptor activity, enabled by FADD [direct assay: PMID 16762833]
   input: CASP8 [PMID 16762833]
   occurs in: cytoplasm [PMID 22510408]
   part of: TRAIL-activated apoptotic signaling pathway [PMID 21785459]
   directly positively regulates (+) step 5 (CASP8 cysteine-type endopeptidase activity) [direct assay: PMID 16762833]
5. cysteine-type endopeptidase activity, enabled by CASP8 [direct assay: PMID 16920334]
   occurs in: cytoplasm [PMID 17167422]
   part of: TRAIL-activated apoptotic signaling pathway [PMID 21785459]

Gene products: CASP8, FADD, TNFRSF10B, TNFSF10, TRADD